Pathway figure: A hypothetical model showing the roles of Fak and paxillin in motile HeLa cells
Paper: Roles played by a subset of integrin signaling molecules in cadherin-based cell–cell adhesion. Hajime Yano, et al. J Cell Biol. 2004 Jul 19;166(2):283-295. PMC2172299, F8
Possible Homo sapiens genes, matched automatically to the figure's text: CRK, CDH2, RAC1

Caption: A hypothetical model showing the roles of Fak and paxillin in motile HeLa cells. Integrin signals have been well documented to include a pathway that leads to activation of Rac1 activity, such as through the p130Cas and Crk pathway. Such activation of Rac1 is closely related to plasma membrane ruffling and enhanced cell motility. Our results suggest that integrin signals also include a pathway that evokes a mechanism to down-regulate Rac1 activity at the cell–cell contact areas of the cell periphery, in which the presence of Fak and paxillin appears to be essential. Paxillin participates in efficient FA recruitment of Fak, and Tyr861 phosphorylation may be important for Fak function. Such localized down-regulation of Rac1 activity appears to be crucial for the maintenance of the normal morphology and normal dynamics of the plasma membrane, the formation of N-cadherin–based cell–cell adhesions, and perhaps also for the maintenance of N-cadherin–based cell–cell adhesions in the collective migration of HeLa cells. Integrin-mediated down-regulation of Rac1 activity upon cell–cell collision may also be important for the contact inhibition of movement.
